PHOB-MONOMER (cpd29479) in ModelSEED biochemistry

Consumed in:
- PHOB-MONOMER + PHOSPHO-CREC <=> CREC-CPLX + PHOSPHO-PHOB (rxn28062)
- PHOB-MONOMER + PHOSPHO-PHOR <=> PHOR-MONOMER + PHOSPHO-PHOB (rxn28063)